Reaction: 1-tetradecanoyl-2-hexadecanoyl-sn-glycerol-3-phosphate (MNXM1093514) + acyl carrier protein = 1-tetradecanoyl-sn-glycerol 3-phosphate (MNXM1371573) + palmitoyl-[acyl-carrier protein] (MNXM728536)
Not balanced or not checked.
Compounds:
- 1-tetradecanoyl-2-hexadecanoyl-sn-glycerol-3-phosphate (MNXM1093514; biggM:pa140160)
- acyl carrier protein (named as in the source reaction)
- 1-tetradecanoyl-sn-glycerol 3-phosphate (MNXM1371573; chebi:72683), C17H33O7P, charge -2, SMILES CCCCCCCCCCCCCC(=O)OC[C@@H](O)COP(=O)([O-])[O-]
- palmitoyl-[acyl-carrier protein] (MNXM728536; chebi:5697), C16H31OS*, charge 0, SMILES [*]SC(=O)CCCCCCCCCCCCCCC

The same reaction in each source database:
- BiGG: Acyl carrier protein + 1-tetradecanoyl-2-hexadecanoyl-sn-glycerol-3-phosphate = Palmitoyl-ACP (n-C16:0ACP) + 1-tetradecanoyl-sn-glycerol 3-phosphate

Names: 1-Tetradecanoyl-sn-glycerol-3-phosphate O-acyltransferase (16:0) (ACP Substrate)

Source identifiers: BiGG AGPATACP_MYRS_PALM_h
MetaNetX MNXR154455
